PCDHB13: pathway-derived functional interactions
Reactome functional interaction network. Organism: Homo sapiens.

- PCDHB13 is acted on by [catalysis, same complex, shared input] CTNNB1.
- PCDHB13 is functionally linked, without direction, to [same complex, shared input] ACTA1, ACTA2, ACTB, ACTBL2, ACTC1, ACTG1, ACTG2, CTNNA2.
- PCDHB13 is functionally linked, without direction, to [same complex] CTNNA1, CTNNA3, CTNNAL1.
- PCDHB13 is functionally linked, without direction, to [shared input] CDH1, CDH10, CDH11, CDH12, CDH13, CDH15, CDH16, CDH17, CDH18, CDH19, CDH20, CDH22, CDH23, CDH24, CDH3, CDH4, CDH5, CDH6, CDH7, CDH8, CDH9, CDHR1, CDHR2, CELSR1, CELSR2, CELSR3, DCHS1, FAT1, FAT2, PCDH1, PCDH10, PCDH11X, PCDH11Y, PCDH12, PCDH15, PCDH20, PCDH7, PCDH8, PCDH9, PCDHA1, PCDHA10, PCDHA11, PCDHA12, PCDHA13, PCDHA2, PCDHA3, PCDHA4, PCDHA5, PCDHA6, PCDHA7, PCDHA8, PCDHA9, PCDHAC1, PCDHAC2, PCDHB1, PCDHB10, PCDHB11, PCDHB12, PCDHB14, PCDHB15, PCDHB16, PCDHB2, PCDHB3, PCDHB4, PCDHB5, PCDHB6, PCDHB7, PCDHB8, PCDHGA1, PCDHGA10, PCDHGA11, PCDHGA12, PCDHGA2, PCDHGA3, PCDHGA5, PCDHGA6, PCDHGA7, PCDHGA8, PCDHGB1, PCDHGB2, PCDHGB4, PCDHGB6, PCDHGB7, PCDHGC3, PCDHGC4, PCDHGC5.